Pathway figure: Intermittent fasting‐mediated pathways that induce adult hippocampal neurogenesis
Paper: Intermittent fasting increases adult hippocampal neurogenesis. Sang‐Ha Baik, et al. Brain Behav. 2020 Jan;10(1):e01444. PMC6955834, F4
Text mining of the figure suggests these Homo sapiens genes: NOTCH1, HES5, BDNF

Caption: Schematic diagram of intermittent fasting‐mediated pathways that induce adult hippocampal neurogenesis. Intermittent fasting was shown to activate the Notch 1 signaling pathway, which caused the transcription factor, HES5, to induce an upregulation of Nestin, a marker of neuronal stem cells that led to increased neurogenesis. In addition, intermittent fasting was shown to activate the CREB signaling pathway, which caused an upregulation of neurotrophic factor, BDNF, that led to increased levels of Nestin and neurogenesis. BDNF, brain‐derived neurotrophic factor; CREB, cAMP response element‐binding protein; NeuN, neuronal nuclei
